MNXR182921: 3'-Phosphoadenylylsulfate:amine N-sulfotransferase

Reaction: adenosine 3',5'-bisphosphate + Sulfamate = 3'-phosphoadenylyl sulfate + a substituted amine
Not balanced or not checked.
Compounds:
- adenosine 3',5'-bisphosphate (MNXM1103458; chebi:58343), C10H11N5O10P2, charge -4, SMILES NC1=NC=NC2=C1N=CN2[C@@H]1O[C@H](COP(=O)([O-])[O-])[C@@H](OP(=O)([O-])[O-])[C@H]1O
- Sulfamate (MNXM732612; seedM:cpd11902), HNO3S*, charge -1, SMILES [*]N([H])S(=O)(=O)[O-]
- 3'-phosphoadenylyl sulfate (MNXM1104555; chebi:58339), C10H11N5O13P2S, charge -4, SMILES NC1=NC=NC2=C1N=CN2[C@@H]1O[C@H](COP(=O)([O-])OS(=O)(=O)[O-])[C@@H](OP(=O)([O-])[O-])[C@H]1O
- a substituted amine (MNXM12468; metacycM:SUBSTITUTED-AMINE), H5N*, charge 0, SMILES [H]N([H])[*]([H])([H])[H]

The same reaction in each source database:
- ModelSEED rxn39365 (3'-Phosphoadenylylsulfate:amine N-sulfotransferase): 3-phosphoadenylylsulfate + Substituted amine = Adenosine 3-5-bisphosphate + 2 H+ + Sulfamate
